Causal activity model. Organism: Danio rerio.

1. activity of otofa [PMID 31582816]
   is causally upstream of or within synaptic vesicle recycling [PMID 31582816]

2. activity of otofb [PMID 31582816]
   is causally upstream of or within synaptic vesicle recycling [PMID 31582816]

Gene products: otofa, otofb

Model: enabled by otofa Drer